Variant: RAD51C mutation
KEGG variant 5889v1, Homo sapiens
Type: Loss of function
Gene: RAD51C  RAD51 paralog C

[Variations]
mutations; OmimVar: 602774

[Networks]
Double-strand break repair (nt06506)
Interstrand crosslink repair (nt06508)

[Diseases]
Fanconi anemia (H00238)
Familial breast-ovarian cancer (H02531)

[References]
Thompson ER et al. Analysis of RAD51C germline mutations in high-risk breast and ovarian cancer families and ovarian cancer patients. Hum Mutat 33:95-9 (2012) doi:10.1002/humu.21625
Pelttari LM et al. RAD51C is a susceptibility gene for ovarian cancer. Hum Mol Genet 20:3278-88 (2011) doi:10.1093/hmg/ddr229
